Automatic matches of the figure's words to Homo sapiens gene names (unchecked): MED21, CASP1, CASP2, CASP4, CASP5, CASP6, CASP8, CASP9, CASP10, CASP12, CASP14, CASP3, CASP7, PPIB, CDKN2C, UBE2I, MAFK, EEF1E1, ZNF197, ATRAID, LAMTOR1, TPPP2, H3P12, SERPINB8, HSP90AA1, HSP90B1, TRAP1, HSP90AB1, PSMC4, PSMA1, PSMA2, PSMA3, PSMA4, PSMA5, PSMA6, PSMA7, PSMA8, PSMB1, PSMB10, PSMB2, PSMB3, PSMB4, PSMB5, PSMB6, PSMB7, PSMB8, PSMB9, PSMC1, PSMC2, PSMC3, PSMC5, PSMC6, PSMD1, PSMD10, PSMD11, PSMD12, PSMD13, PSMD14, PSMD2, PSMD3, PSMD4, PSMD5, PSMD6, PSMD7, PSMD8, PSMD9, PSME1, PSME2, PSME3, PSMF1, SEM1, USP5, GDF10, HSPA5

Caption: The regulatory function of TRAP1 in the crosstalk between mitochondrial and endoplasmic reticulum. TRAP1 is characterized by different subcellular localizations/functions. The majority of the protein is localized in mitochondria where it is part of a supramolecular complex with HSP90 and cyclophilin D, responsible for regulating mitochondria integrity and apoptotic cell death by controlling the mitochondrial permeability transition pore, the cytochrome c release and the caspase cascade. The 18kDa sorcin isoform is part of this complex, being a TRAP1 client protein involved in the regulation of mitochondrial Ca2+ homeostasis. TRAP1 is also localized on the outside of the endoplasmic reticulum, at the interface with mitochondria, where proteasomes are also present. In this context, TRAP1 is in a multiprotein complex with the 19S proteasome regulatory subunitTBP7, and is responsible for the quality control and intracellular protein ubiquitination of mitochondria-destined proteins. This TRAP1/TBP7 regulatory function is relevant in judging whether a protein can be repaired and reach the final mitochondrial destination or, if damaged, needs to be degraded through the ubiquitin-proteasome system.
Paper: New insights into TRAP1 pathway. Danilo Swann Matassa, et al. Am J Cancer Res. 2012;2(2):235-248. PMC3304566, F3
Pathway figure: Regulatory function of TRAP1 in the crosstalk between mitochondrial and endoplasmic reticulum
